CDK1 (cyclin dependent kinase 1)
Mus musculus, Phospho.ELM

Substrates and sites (9):
- Mcm4 (minichromosome maintenance complex component 4): T7 MSSPASTPSRRSSRRGR; S32 QSLRSEESRSSPNRRRRGEDS; S87 LAIPLDFDVSSPLTYGTPSSR; T109 EGTPRSGVRGTPVRQRPDLGS; PMID 16519687
- Mcm3 (minichromosome maintenance complex component 3): S112 LEGSFGSKHVSPRTLTSCFLS; T719 EAETQMPQVHTPKTDDSQEKT; PMID 18524952
- O88643: T212 TRSVIEPLPVTPTRDVATSPI; PMID 12176333
- Polr2a (polymerase (RNA) II (DNA directed) polypeptide A): S1616 GGYTPQSPSYSPTSPSYSPTS; S1619 TPQSPSYSPTSPSYSPTSPSY; PMID 1899239
- Incenp (inner centromere protein): T59 FSNEPELMPKTPSQKNRRKKR; T388 PRSATKIAISTPTSKPAAAGQ; PMID 16378098
- Itpr1 (inositol 1,4,5-trisphosphate receptor 1): S421 EKPVMLKIGTSPLKEDKEAFA; T799 HVDRDPQEQVTPVKYARLWSE; PMID 14635192
- Myod1 (myogenic differentiation 1): S200 EHYSGDSDASSPRSNCSDGMM; PMID 10082583, 10942602
- Crem (cAMP responsive element modulator): S268 ALPQGVVMAASPGSLHSPQQL; S274 VMAASPGSLHSPQQLAEEATR; PMID 8404858, 8114763
- Nup210 (nucleoporin 210): S1880 RKASPPSGLWSPAYASH; PMID 8672508
